SynGO synapse annotation of SPHK1
GO-CAM causal activity model. Organism: Homo sapiens.
Rationale: "SPHK1-GFP is targeted to presynaptic terminals in cultured hippocampal neurons as shown by colocalization with immunoreactivity for Bassoon, a marker of pre-synaptic nerve terminals." "SPHK1 is selectively enriched at the presynaptic terminal of photoreceptor cells in mouse retina". Experimental description: M&M: "Fibroblasts and hippocampal neuronal cultures were electroporated with Amaxa Nucleofector using solution R/program A-24 and mouse neuron solution/program O-03 (Lonza, Basel, Switzerland)." Plasmids: "human SPHK1 (clone ID 5213270)"

Annotated activities:
1. activity of SPHK1 [PMID 24929359]
   occurs in: presynapse (part of hippocampal formation) [PMID 24929359]

Gene products: SPHK1